Candidate Homo sapiens genes, from OCR of the figure and alias matching: EIF2A, ATF4, MTOR, ATF6

Caption: The unfolded protein response (UPR) pathway. The three types of UPR signal transducers are PERK, IRE1, and ATF6. IRE1 has both kinase and endoribonuclease identity. When IRE1 is activated, a small intron of XBP1 is removed to form sXBP1, which involves the transcription of genes that restores ER folding ability. PERK phosphorylates eIF2a attenuating mRNA translation, but it specifically induces the transcription factors ATF4 and CHOP, which will induce the occurrence of related reactions such as protein synthesis and apoptosis. ATF6 is translocated into the Golgi where it is cleaved to expose the transcriptionally active cytoplasmic domain of ATF6. The direct target of the cleaved ATF6 is the UPR proteins, such as chaperones. Also, ATF6 can also induce CHOP and XBP1 genes. PERK: protein kinase RNA-like ER kinase; IRE1: inositolrequiring enzyme 1; ATF6: activating transcription factor 6; BIP: Immunoglobulin binding protein; eIF2a: eukaryotic initiation factor 2a; XBP1: X-box binding protein; S1P: protease site 1 protease; S2P: protease site 2 protease; CHOP: transcription factor C/EBP homologous protein; mTOR: mammalian target of rapamycin; JNK: c-Jun N-terminal kinase.
Paper: Endoplasmic reticulum stress and pulmonary hypertension. Yanan Hu, et al. Pulm Circ. 2020 Jan-Mar;10(1):2045894019900121. PMC7000863, F1
Pathway figure: Unfolded protein response (UPR) pathway
